SF3B3: innate immunity interactions
Curated in InnateDB. Organism: Homo sapiens.

- EED interacts with SF3B3 (physical association). anti bait coimmunoprecipitation, epithelial cell, prostate gland, PMID 24457600; affinity chromatography technology, PMID 24457600
- EZH2 interacts with SF3B3 (physical association). anti bait coimmunoprecipitation, epithelial cell, prostate gland, PMID 24457600; affinity chromatography technology, PMID 24457600
- RNF2 interacts with SF3B3 (physical association). anti bait coimmunoprecipitation, epithelial cell, prostate gland, PMID 24457600; affinity chromatography technology, PMID 24457600
- SF3B3 interacts with Stat3 (physical association). pull down, epithelial cell, embryonic kidney cell line, PMID 24013128
- SUZ12 interacts with SF3B3 (physical association). anti bait coimmunoprecipitation, epithelial cell, prostate gland, PMID 24457600; affinity chromatography technology, PMID 24457600